Organism: Homo sapiens

Regulation collected from pathway and interaction resources:
- E2F4 (Transcription factor E2F4) regulates transcription of [this gene product] [HTRIdb; PMID 17531812]

Intercellular roles and location: ecm, intracellular, secreted

Target: LYZL6
Identifier: O75951
Protein name: Lysozyme-like protein 6